Enzyme: acetylxylan esterase
EC 3.1.1.72
Class: Hydrolases > Acting on ester bonds > Carboxylic-ester hydrolases
Systematic name: acetylxylan esterase

## Reaction
  Deacetylation of xylans and xylo-oligosaccharides

## Comment
  Catalyses the hydrolysis of acetyl groups from polymeric xylan, acetylated xylose, acetylated glucose, alpha-napthyl acetate, p-nitrophenyl acetate but not from triacetylglycerol. Does not act on acetylated mannan or pectin.

## Orthologs
  acetylxylan esterase (AXE1, K05972)

## History
  EC 3.1.1.72 created 1999

## References
  Sundberg M and Poutanen K. Purification and properties of two acetylxylan esterases of Trichoderma reesei. Biotechnol Appl Biochem 13:1-11 (1991)
  Poutanen K et al. Deacetylation of xylans by acetyl esterases of Trichoderma reesei. Appl Microbiol Biotechnol 33:506-510 (1990)
  Margolles-Clark E et al. Acetyl xylan esterase from Trichoderma reesei contains an active-site serine residue and a cellulose-binding domain. Eur J Biochem 237:553-60 (1996) PMID:8647098
